Blestriarene C exerts an inhibitory effect on triple-negative breast cancer through multiple signaling pathways
Blestriarene C exerts an inhibitory effect on triple-negative breast cancer through multiple signaling pathways. Junsha An, et al. Front Pharmacol. 2024;15(NA). PMC11534688, F11

Mechanism of Ras/ERK/c-Fos signaling pathway

Automatic matches of the figure's words to Homo sapiens gene names (unchecked): GRB2, BAD, BAX
